Organism: Bacillus subtilis 168
Source: SubtiWiki

Genes in order:
1. ylmD (BSU_15370): peptidoglycan-editing factor
2. ylmE (BSU_15380): pyridoxal phosphate-binding protein
3. sepF (BSU_15390): [a protein]-interacting protein, member of the divisome
4. ylmG (BSU_15400): unknown
5. ylmH (BSU_15410): ribosome-associated quality control factor

Repressed by: spo0A

Operon: ylmD to ylmH operon
